A KEGG ortholog group

The ortholog described above: Ackermannviridae homing endonuclease
KEGG ortholog K27227
